Reaction: 2-(2-chloro-2,5-dihydro-4-methyl-5-oxofuryl)acetate = H(+) + (2Z,4E)-4-chloro-2-methylmuconate
Mass and charge balanced.
Compounds:
- 2-(2-chloro-2,5-dihydro-4-methyl-5-oxofuryl)acetate (MNXM14532; chebi:231611), C7H6ClO4, charge -1, SMILES CC1=CC(Cl)(CC(=O)[O-])OC1=O
- H(+) (MNXM1; mnx:PROTON), H, charge 1, SMILES [H+]
- (2Z,4E)-4-chloro-2-methylmuconate (MNXM6871; chebi:231610), C7H5ClO4, charge -2, SMILES C/C(=C/C(Cl)=C\C(=O)[O-])C(=O)[O-]

The same reaction in each source database:
- MetaCyc: 2-(2-chloro-4-methyl-5-oxofuran-2-yl)acetate <=> 4-chloro-2-methyl-cis,cis-muconate + H+
- ModelSEED: H+ + 4-chloro-2-methyl-cis,cis-muconate = 3-chloro-5-methyl-muconolactone

Names: RXN-9905.c; chloromuconate cycloisomerase
EC numbers: 5.5.1.7 (chloromuconate cycloisomerase)
Source identifiers: MetaCyc RXN-9905, ModelSEED rxn25924
MetaNetX MNXR123067
